Text mining of the figure suggests these Homo sapiens genes: STRADA, PTEN, TSC1, TSC2, RHEB, EIF4E

Caption: Physiological regulation of the mTOR pathway. The mammalian target of rapamycin (mTOR) is a serine-threonine protein kinase, which forms two complexes, rapamycin-sensitive mTORC1,and relatively rapamycin-insensitive mTORC2 (not shown). mTORC1 activates downstream signaling mechanisms involved in ribosomal biogenesis (S6K, Ribosomal S6) and protein translation (4E-BP1, eIF4E). Through regulation of protein synthesis and other mechanisms, the mTOR pathway modulates a number of important physiological processes, such as cell growth and proliferation, metabolism, and brain-specific functions (e.g., synaptic reorganization, ion channel expression, neuronal death). In turn, the mTOR pathway may be activated or inhibited by various physiological stimuli via various upstream signaling pathways and intermediary proteins (TSC1, TSC2, Rheb). AMPK - 5′ adenosine monophosphate-activated protein kinase; eIF4E, elongation initiation factor 4E; mTOR - mammalian target of rapamycin; PI3K - phosphoinositide-3 kinase; PTEN, phosphatase and tensin homolog on chromosome 10; Rheb - Ras homolog enriched in brain; STRADα – STE20-related kinase adapter alpha; S6 - ribosomal protein S6; S6K - ribosomal S6 kinase; TSC1 - tuberous sclerosis complex 1 protein; TSC2 - tuberous sclerosis complex 2 protein; 4E-BP1 - elongation factor 4E binding protein 1.
Paper: Mammalian Target of Rapamycin (mTOR) Pathways in Neurological Diseases. Michael Wong. Biomed J. ;36(2):10.4103/2319-4170.110365. PMC3880546, Fig. 1
Pathway figure: Physiological regulation of the mTOR pathway
